MNXR175412: terminal addition enzyme

Reaction: diphosphate = Deoxy-Ribonucleoside-Triphosphates
Not balanced or not checked.
Compounds:
- diphosphate (MNXM11; chebi:33019), HO7P2, charge -3, SMILES [H]OP(=O)([O-])OP(=O)([O-])[O-]
- Deoxy-Ribonucleoside-Triphosphates (MNXM507650; seedM:cpd26941), C5H9O12P3*, charge -3, SMILES [*][C@H]1C[C@H](O)[C@@H](COP(=O)([O-])OP(=O)([O-])OP(=O)([O-])O)O1
EC numbers: 2.7.7.31 (DNA nucleotidylexotransferase); 2.7.7.49 (RNA-directed DNA polymerase); 2.7.7.7 (DNA-directed DNA polymerase)

The same reaction in each source database:
- ModelSEED rxn19632 (terminal addition enzyme; DNA nucleotidylexotransferase; DNA-NUCLEOTIDYLEXOTRANSFERASE-RXN.c; TdT; addase; deoxynucleotidyl terminal transferase; deoxyribonucleic acid nucleotidyltransferase; deoxyribonucleic nucleotidyltransferase; nucleoside-triphosphate:DNA deoxynucleotidylexotransferase; terminal deoxynucleotide transferase; terminal deoxyribonucleotidyltransferase): Deoxy-Ribonucleoside-Triphosphates = PPi
- ModelSEED rxn27833 (DNA-DIRECTED-DNA-POLYMERASE-RXN.n; DNA nucleotidylexotransferase; TdT; addase; deoxynucleotidyl terminal transferase; deoxyribonucleic acid nucleotidyltransferase; deoxyribonucleic nucleotidyltransferase; nucleoside-triphosphate:DNA deoxynucleotidylexotransferase; terminal addition enzyme; terminal deoxynucleotide transferase; terminal deoxyribonucleotidyltransferase): Deoxy-Ribonucleoside-Triphosphates = PPi
